1-octadecanoyl-2-(9Z-octadecenoyl)-sn-glycero-3-phosphocholine + N-(acetyl)-sphing-4-enine = 1-(9Z-octadecenoyl)-N-(acetyl)-sphing-4-enine + 1-octadecanoyl-sn-glycero-3-phosphocholine
Rhea reaction RHEA:38795

Left side:
- 1-octadecanoyl-2-(9Z-octadecenoyl)-sn-glycero-3-phosphocholine [1-stearoyl-2-oleoyl-sn-glycero-3-phosphocholine]: CHEBI:75034; formula C44H86NO8P, charge 0; SMILES CCCCCCCC/C=C\CCCCCCCC(=O)O[C@H](COC(=O)CCCCCCCCCCCCCCCCC)COP(=O)([O-])OCC[N+](C)(C)C
- N-(acetyl)-sphing-4-enine [N-acetylsphingosine]: CHEBI:46979; formula C20H39NO3, charge 0; SMILES CCCCCCCCCCCCC/C=C/[C@@H](O)[C@H](CO)NC(C)=O
Right side:
- 1-(9Z-octadecenoyl)-N-(acetyl)-sphing-4-enine [1-O-oleoyl-N-acetylsphingosine]: CHEBI:76054; formula C38H71NO4, charge 0; SMILES CCCCCCCC/C=C\CCCCCCCC(=O)OC[C@H](NC(C)=O)[C@H](O)/C=C/CCCCCCCCCCCCC
- 1-octadecanoyl-sn-glycero-3-phosphocholine [1-stearoyl-sn-glycero-3-phosphocholine]: CHEBI:73858; formula C26H54NO7P, charge 0; SMILES CCCCCCCCCCCCCCCCCC(=O)OC[C@@H](O)COP(=O)([O-])OCC[N+](C)(C)C
Reaction SMILES (left to right): CCCCCCCC/C=C\CCCCCCCC(=O)O[C@H](COC(=O)CCCCCCCCCCCCCCCCC)COP(=O)([O-])OCC[N+](C)(C)C.CCCCCCCCCCCCC/C=C/[C@@H](O)[C@H](CO)NC(C)=O>>CCCCCCCC/C=C\CCCCCCCC(=O)OC[C@H](NC(C)=O)[C@H](O)/C=C/CCCCCCCCCCCCC.CCCCCCCCCCCCCCCCCC(=O)OC[C@@H](O)COP(=O)([O-])OCC[N+](C)(C)C
Status: approved, chemically balanced.
Specific form of: N-(acetyl)-sphing-4-enine + a 1,2-diacyl-sn-glycero-3-phosphocholine = 1-O-acyl-N-(acetyl)-sphing-4-enine + a 1-acyl-sn-glycero-3-phosphocholine (RHEA:44508)

Enzymes curated in Swiss-Prot (5 proteins, 5 organisms):
- Homo sapiens (Human): PLA2G15, Lysosomal phospholipase A and acyltransferase (Q8NCC3; physiological direction left-to-right; experimental; PMID:29724779)
- Mus musculus (Mouse): Pla2g15, Lysosomal phospholipase A and acyltransferase (Q8VEB4; physiological direction left-to-right; experimental; PMID:16837646)
- Bos taurus (Bovine): PLA2G15, Lysosomal phospholipase A and acyltransferase (Q8WMP9; physiological direction left-to-right; by similarity)
- Canis lupus familiaris (Dog) (Canis familiaris): PLA2G15, Lysosomal phospholipase A and acyltransferase (Q6XPZ3; physiological direction left-to-right; by similarity)
- Rattus norvegicus (Rat): Pla2g15, Lysosomal phospholipase A and acyltransferase (Q675A5; physiological direction left-to-right; by similarity)

Literature: PMID:16837646, PMID:29724779
